MNXR181613: alcohol dehydrogenase [NAD(P)+]

Reaction: NADH (MNXM10) + H(+) (MNXM1) + Palustradienal (MNXM7620) = isopimara-7,15-dienol (MNXM738434) + NAD(+) (MNXM8)
Mass and charge balanced.
EC numbers: 1.1.1.71 (alcohol dehydrogenase [NAD(P)(+)])

The same reaction in each source database:
- ModelSEED rxn36287 (alcohol dehydrogenase [NAD(P)+]; ALCOHOL-DEHYDROGENASE-NADP+-RXN.c.metaexp.CPD-8716_CPD-8726_NAD_NADH; alcohol dehydrogenase [NAD(P)]; alcohol:NAD(P)+ oxidoreductase; aldehyde reductase (NADPH/NADH); retinal reductase): NAD + Isopimaradienol = NADH + H+ + Palustradienal
